TMEM217 (Homo sapiens): relations recorded in Comparative Toxicogenomics Database
Pathway Commons computed the links between genes from records about chemicals. Many just mean that two genes share a chemical or a treatment in the cited papers.

TMEM217 has its expression controlled by INS [PMID 28628672].
TMEM217 is affected by 3-isobutyl-1-methyl-7H-xanthine [PMID 28628672]; N(alpha)-methyl-L-tryptophan [PMID 31054353]; N-Nitrosopyrrolidine [PMID 32234424]; S-(1,2-dichlorovinyl)-L-cysteine [PMID 35811015]; aflatoxin B1 [PMID 21641981, 22100608, 27153756]; aristolochic acid A [PMID 33212167]; atrazine [PMID 22378314]; benzo[a]pyrene [PMID 20064835, 27901495, 32234424]; bisphenol A [PMID 28628672]; cadmium dichloride [PMID 26472689]; cisplatin [PMID 27392435]; copper(II) sulfate [PMID 19549813]; cyclosporin A [PMID 27989131]; dexamethasone [PMID 28628672]; diallyl disulfide [PMID 36758788]; indometacin [PMID 28628672]; kojic acid [PMID 16595896]; leflunomide [PMID 28988120]; levonorgestrel [PMID 19074003]; lipopolysaccharide [PMID 35811015]; paracetamol [PMID 29067470]; sodium arsenite [PMID 29301061]; testosterone [PMID 33359661]; testosterone undecanoate [PMID 19074003]; tris(2-butoxyethyl) phosphate [PMID 29024780].
TMEM217 is affected by urethane [PMID 28818685]; valproic acid [PMID 29154799].